3,6,8-Trihydroxy-2-naphthoate
KEGG compound C21320
Also called: 3,6,8-Trihydroxy-2-naphthoic acid

[Properties]
Formula: C11H8O5
Exact mass: 220.0372
Mol weight: 220.1782

[Reactions]
3,6,8-Trihydroxy-2-naphthoate + Reduced acceptor + Oxygen <=> 3,6,7,8-Tetrahydroxy-2-naphthoate + Acceptor + H2O (R11387, EC 1.14.-.-)

[Pathways]
Biosynthesis of enediyne antibiotics (map01059)
Metabolic pathways (map01100)
Biosynthesis of secondary metabolites (map01110)

[Modules]
Kedarcidin 2-hydroxynaphthoate moiety biosynthesis, malonyl-CoA => 3,6,8-trihydroxy-2-naphthoate => 3-hydroxy-7,8-dimethoxy-6-isopropoxy-2-naphthoyl-CoA (M00831)

[Classification]
Lipids > PK  Polyketides > PK13 Aromatic polyketides > PK1302 Naphthalenes and naphthoquinones

[Cross-references]
PubChem: 319902567
